RRAGB: pathway-derived functional interactions
Reactome functional interaction network. Organism: Homo sapiens.

RRAGB acts on [activation, same complex, same reaction, shared input] MLST8, MTOR, RPTOR.
RRAGB acts on [activation] DEPTOR, FKBP1A.
RRAGB inhibits (-) [inhibition, same complex, shared input] YWHAB.
RRAGB is acted on by [activation] CASTOR1, CASTOR2, FLCN, FNIP1, FNIP2, SAMTOR, SESN1, SESN2, TSC1, TSC2.
RRAGB is acted on by [catalysis] AKT1, PRKAA1, PRKAA2, PRKAB1, PRKAB2, PRKAG1, PRKAG2, PRKAG3.
RRAGB is functionally linked, without direction, to [activation, catalysis, inhibition] EIF4E, EIF4EBP1, RPS6KB1.
RRAGB is functionally linked, without direction, to [activation, inhibition, same complex, same reaction, shared input] AKT1S1.
RRAGB is functionally linked, without direction, to [activation, inhibition] DEPDC5, ITFG2, KICS2, KPTN, MIOS, NPRL2, NPRL3, SEC13, SEH1L, SZT2, WDR24, WDR59.
RRAGB is functionally linked, without direction, to [catalysis, inhibition] MAF1.
RRAGB is functionally linked, without direction, to [same complex, same reaction, shared input] LAMTOR1, LAMTOR2, LAMTOR3, LAMTOR4, LAMTOR5, RHEB, RRAGC, RRAGD, SLC38A9.
RRAGB is functionally linked, without direction, to [same complex, shared input] ATG101, ATG13, RB1CC1, ULK1.
RRAGB is functionally linked, without direction, to [same complex] ATP6V0B, ATP6V0C, ATP6V0D1, ATP6V0D2, ATP6V0E1, ATP6V0E2, ATP6V1A, ATP6V1B1, ATP6V1B2, ATP6V1C1, ATP6V1C2, ATP6V1D, ATP6V1E1, ATP6V1E2, ATP6V1F, ATP6V1G1, ATP6V1G2, ATP6V1G3, ATP6V1H, TCIRG1.
RRAGB is functionally linked, without direction, to [same reaction] RRAGA.
RRAGB is inhibited by (-) [inhibition] SH3BP4.